Biosynthesis of macrolactin H, macrolactin B, macrolactin 1c, macrolactin E in Jeotgalibacillus marinus

Organism: Jeotgalibacillus marinus (NCBI taxon 86667)
Biosynthetic class: PKS
Locus: KF815729.1
Annotation: completeness unknown, quality questionable.

Compounds
- macrolactin H: C24H34O5, 402.2406 Da; SMILES CC1CCC\C=C/C=C/C(O)CC(O)C\C=C/C=C/C(O)C\C=C\C=C/C(=O)O1; database ids npatlas:NPA018354
- macrolactin B: C30H44O10, 564.2934 Da; SMILES C[C@@H]1CCC\C=C\C=C\[C@H](O)C[C@@H](O)C\C=C/C=C/[C@H](C\C=C\C=C/C(=O)O1)O[C@@H]1O[C@H](CO)[C@@H](O)[C@H](O)[C@H]1O; database ids npatlas:NPA016643
- macrolactin 1c: C30H44O10, 564.2934 Da; SMILES CC1CCC/C=C/C=C/C(CC(C/C=C\C=C\C(C/C=C/C=C\C(=O)O1)O)O)OC2C(C(C(C(O2)CO)O)O)O; database ids pubchem:23426102
- macrolactin E: C24H32O5, 400.2250 Da; SMILES C[C@@H]1CCC\C=C\C=C\C(=O)C[C@@H](O)C\C=C/C=C/[C@@H](O)C\C=C\C=C/C(=O)O1; database ids npatlas:NPA08986

Genes, in cluster order
- bmmA (AIJ04682.1): malonyl CoA-ACP transacylase. predicted role: biosynthetic; domain order PKS_AT
- bmmB (AIJ04681.1): polyketide synthase. predicted role: biosynthetic; domain order PKS_KS(Trans-AT-KS) - PKS_KR - PKS_PP - PKS_KS(Trans-AT-KS) - Trans-AT_docking - PKS_DH2 - PKS_KR - PP-binding - PP-binding - PKS_KS(Trans-AT-KS) - Trans-AT_docking - PKS_DH2
- bmmC (AIJ04680.1): polyketide synthase. predicted role: biosynthetic; domain order PKS_KR - PP-binding - PKS_KS(Trans-AT-KS) - Trans-AT_docking - PKS_DH2
- bmmD (AIJ04683.1): polyketide synthase. predicted role: biosynthetic; domain order PKS_KR - PKS_PP - PKS_KS(Trans-AT-KS) - Trans-AT_docking - PKS_DH2 - PKS_KR - PP-binding - PKS_KS(Trans-AT-KS) - PP-binding - Trans-AT_docking
- bmmE (AIJ04684.1): polyketide synthase. predicted role: biosynthetic; domain order PKS_KR - ACP - PKS_KS(Trans-AT-KS) - PKS_DHt - PKS_KR - PP-binding - PKS_KS(Trans-AT-KS)
- bmmF (AIJ04686.1): polyketide synthase. predicted role: biosynthetic; domain order PKS_DH2 - ACP - ACP - PKS_KR - PKS_KS(Trans-AT-KS) - Trans-AT_docking
- bmmG (AIJ04685.1): polyketide synthase. predicted role: biosynthetic; domain order PKS_KR - PKS_PP - PKS_KS(Trans-AT-KS) - PP-binding - Trans-AT_docking - PKS_KR - PP-binding - PKS_KS(Trans-AT-KS)
- bmmH (AIJ04687.1): polyketide synthase. predicted role: biosynthetic, additional; domain order PKS_DH2 - ACP - ACP - PKS_KR
- bmmI (AIJ04688.2): putative beta-lactamase. predicted role: biosynthetic, additional

References: PMID 27130432